BEST1: pathway-derived functional interactions
Reactome functional interaction network. Organism: Homo sapiens.

- BEST1 is acted on by [activation] CLCA1, CLCA2, CLCA4.